Data on one enzyme class from the literature (BRENDA) (part 3 of 13)
Reaction: Endohydrolysis of RNA in RNA/DNA hybrids. Three different cleavage modes: 1. sequence-specific internal cleavage of RNA. Human immunodeficiency virus type 1 and Moloney murine leukemia virus enzymes prefer to cleave the RNA strand one nucleotide away from the RNA-DNA junction. 2. RNA 5'-end directed cleavage 13-19 nucleotides from the RNA end. 3. DNA 3'-end directed cleavage 15-20 nucleotides away from the primer terminus.

Metals and ions:
- in the crystal structure, two divalent metal cations bind in the active site surrounded by a cluster of four conserved acidic amino acid residues; Human immunodeficiency virus 1 [Davies II 1991]
- metal coordination, structure, overview; Human immunodeficiency virus 1 [Su 2010]
- structural effect of divalent metal ions, i.e. Mn2+, Zn2+, and Mg2+, to the isolated ribonuclease H (RNH) of human immunodeficiency virus (HIV) using isothermal titration calorimetry and circular dichroism, overview. The binding affinity of Mg2+ is about 40 and 400 times lower than those of Mn2+ and of Zn2+, respectively. The structural analysis shows that Mg2+ binding has little effect on the thermal stability of RNH, while Zn2+ and Mn2+ binding increased the stability; Human immunodeficiency virus type 1 group M subtype B [Oda 2019]
- the active site of the RNase H function contains four acidic residues, D443, E478, D498, and D549, that likely coordinate two divalent metal ions that are essential for catalysis; Moloney murine leukemia virus [Billamboz 2011b]
- Ca2+ (Ca2+ is non-competent analogue of the Mg2+ ion cofactor); Moloney murine leukemia virus [Radzvilavicius 2012]
- K+ (required); Human immunodeficiency virus 1 [Farias 2011]
- KCl (optimum concentration 50 mM); Human Immunodeficiency Virus [Starnes 1989]
- Mg2+ (Mn2+ is preferred over Mg2+. One-metal catalytic mechanism for the Mn2+/Mg2+-dependent activities); Moloney murine leukemia virus [Goedken 1999]
- Mg2+ (binding thermodynamics of Mg2+ to RNH, Mg2+ binding has little effect on the thermal stability of enzyme domain RNH); Human immunodeficiency virus type 1 group M subtype B [Oda 2019]
- Mg2+ (dependent on); Moloney murine leukemia virus, Human immunodeficiency virus 1 [Mizuno 2010, Farias 2011]
- Mg2+ (may substitute for Mn2+); Moloney murine leukemia virus [Talele 2009]
- Mg2+ (one Mg2+ ion in the RNase H active site, required); Human immunodeficiency virus 1, Human immunodeficiency virus 2 [Beilhartz 2010]
- Mg2+ (prefered over Mn2+); Human immunodeficiency virus 1 [Talele 2009]
- Mg2+ (required); Human immunodeficiency virus 1, Moloney murine leukemia virus, Human immunodeficiency virus type 1 group M subtype B [Brehm 2008, Esposito 2011, Billamboz 2011b, Su 2010, Radzvilavicius 2012, Himmel 2014, Zheng 2012, Corona 2016, Li 2016, Boyer 2018, Murelli 2016, Permanasari 2015, Ngoutane Mfopa 2018, Zheng 2016, Figiel 2017]
- Mg2+ (required for catalytic activity); Human immunodeficiency virus 1 [Lu 2010]
- Mg2+ (required for synthesis of long DNA strands); Moloney murine leukemia virus [Roth 1985]
- Mg2+ (required, with more than 90% of maximum activity between 4 and 12 mM); Human Immunodeficiency Virus [Starnes 1989]
- Mg2+ (two Mg2+ cations are essential for enzyme function); Human immunodeficiency virus 1 [Ilina 2012]
- Mg2+ (two Mg2+ ions as essential in formation of the active catalytic complex); Human immunodeficiency virus 1 [Velthuisen 2014]
- Mg2+ required; Human immunodeficiency virus 1 [Rausch 2002]
- Mn2+ (Mn2+ binding increased the stability of the enzyme domain RNH); Human immunodeficiency virus type 1 group M subtype B [Oda 2019]
- Mn2+ (activates, required for catalytic activity); Human immunodeficiency virus 1 [Lu 2010]
- Mn2+ (activation at 0.01-1 mM, inhibitory above. Mn2+ is preferred over Mg2+. One-metal catalytic mechanism for the Mn2+/Mg2+-dependent activities); Moloney murine leukemia virus [Goedken 1999]
- Mn2+ (may partially substitute for Mg2+); Human immunodeficiency virus 1 [Talele 2009]
- Mn2+ (modeling of the HIV-1 RNase H domain in complex with an inhibitor and two Mn2+ cations from crystal structure of manicol-bound enzyme); Human immunodeficiency virus 1 [Chung 2011]
- Mn2+ (prefered over Mg2+); Moloney murine leukemia virus [Talele 2009]
- Mn2+ (required); Human immunodeficiency virus 1 [Permanasari 2015]
- Mn2+ (required for hydrolysis of double-stranded RNA); Human Immunodeficiency Virus [Cirino 1995]
- Mn2+ (required for synthesis of long DNA strands); Moloney murine leukemia virus [Roth 1985]
- Mn2+ (solid state structure, two Mn2+ ions bound to the RNase H active site); Human immunodeficiency virus 1 [Kirschberg 2009]
- Zn2+ (Zn2+ binding increased the stability of the enzyme domain RNH); Human immunodeficiency virus type 1 group M subtype B [Oda 2019]
- Zn2+ (optimal RT RNase H activity at about 0.025 mM Zn2+); Human immunodeficiency virus 1 [Zheng 2012]

Activators (+):
- ATP (activates, effect on kinetics, overview); Human immunodeficiency virus 1 [Brehm 2008]
- efavirenz (stimulates reverse transcriptase RNase H activity. Efavirenz stimulates DNA 3'-directed and RNA 5'-directed RNase H activity); Human immunodeficiency virus 1 [Muchiri 2013]
- nucleocapsid protein NCp7 (enhances ribonuclease H activity and changes the specificity of hydrolysis. As a model, the NCp7 binds to the DNA strand and through interaction with HIV-1 RT facilitates the delivery of the DNA-RNA duplex into the RNase H site for cleavage, thereby altering the rate and location of RNase H cleavage); Human immunodeficiency virus 1 [Peliska 1994]

Inhibitors (-):
- 3-hydroxypyrimidine-2,4-diones act as selective active site inhibitors of HIV reverse transcriptase-associated RNase H, design, synthesis, and biochemical evaluations, overview. No inhibition by 9z. The activity and selectivity profiles of subtype 11 are manifested with a few selected analogues demonstrating exceptional potency in inhibiting RNase H. Although they also inhibit RT pol, the micromolar activity reflects a sizable selectivity (14-49 fold) strongly favoring RNase H inhibition. The compounds also show inhibition of integrase strand transfer (INST) activity. Molecular modelling; Human immunodeficiency virus 1 [Tang 2016]
- 6-biphenylmethyl-3-hydroxypyrimidine-2,4-diones potently and selectively inhibit HIV reverse transcriptase-associated RNase H, overview. Design, synthesis, biochemical and antiviral evaluations of a 6-biphenylmethyl subtype of the 3-hydroxypyrimidine-2,4-dione (HPD) chemotype. The subtype potently inhibits RT RNase H in low nanomolar range without inhibiting RT polymerase (pol) or integrase strand transfer (INST) at the highest concentrations tested. A few analogues inhibit HIV in low micromolar range without cytotoxicity at concentrations up to 0.1 mM in cell-based assays. EC50 values and antiviral activity of the compounds, overview; Human immunodeficiency virus 1 [Wang 2018b]
- C-terminal domain mutations reduce RNase H activity either directly by affecting the RNase H cleavage activity of the enzyme, or indirectly by affecting the overall positioning of the template/primer strand, which in turn affects RNase H activity, template switching, polymerization and/or nucleotide excision. Effects of enzyme mutations on treatment with nucleoside reverse transcriptase inhibitors and nonnucleoside reverse transcriptase inhibitors, detailed overview. Nucleoside reverse transcriptase inhibitors are nucleoside analogues that lack the 3' OH on the sugar ring and competitively block reverse transcription by causing chain termination during DNA polymerization. Nucleoside reverse transcriptase inhibitors are prodrugs that require intracellular phosphorylation to the 5'-triphosphate formed by host cell kinases in order to become active. Nonnucleoside reverse transcriptase inhibitors in general are non-competitive inhibitors of RT that bind to a hydrophobic pocket near the polymerase active site, inducing conformational changes that inhibit RT enzymatic activity. Inhibition mechanisms of the two inhibitor classes, overview; Human immunodeficiency virus 1 [Delviks-Frankenberry 2010]
- antiretroviral drugs inhibit the reverse-transcriptase (RT) of HIV. The differences between HIV-1 and HIV-2 RTs explain why some of the anti-HIV-1 drugs are not effective against HIV-2. One major difference between the two HIV RTs is the low ribonuclease H (RNase H) activity of HIV-2 RT relative to HIV-1 RT; Human Immunodeficiency Virus [Herzig 2015]
- binding mode and resistance profile for a dual-target pyrrolyl diketo acid scaffold against HIV-1 integrase and reverse-transcriptase-associated ribonuclease H (RNase H), using wild-type and mutant enzymes, and detail energy components contribution of calculated binding free energies of studied inhibitors binding to HIV-1 IN and RNase H wild-types and mutants, overview; Human immunodeficiency virus 1 [Yang 2018]
- design, synthesis, and screening of derivatives of 5-nitro-furan-2-carboxylic acid as inhibitors of the RNAse H activity of HIV-1 reverse transcriptase, overview. Modulation of the 5-nitro-furan-2-carboxylic moiety results in a drastic decrease in inhibitory potency. Binding mode of active derivatives, in which three oxygen atoms aligned in a straight form at the nitro-furan moiety are coordinated to two divalent metal ions located at RNase H reaction site. The nitro-furan-carboxylic moiety is one of the critical scaffolds for RNase H inhibition. Cytotoxicity of the synthesized compounds, overview; Human immunodeficiency virus 1 [Yanagita 2011]
- development and evaluation of inhibitors against the RNase H active site of HIV-1 reverse transcriptase. The RNase H active site of HIV-1 RT is sufficiently different from the active sites of the two cellular human enzymes, RNase H1 and RNase H2, that compounds can be developed as selective inhibitors of viral RH. Antiviral activities of compounds XZ456, XZ460, XZ462, and MK463 against wild-type enzyme and against HIV-1 vectors that carry well-known INSTI, NNRTI, and NRTI resistance mutations, overview. XZ456 and XZ460 both inhibit these NRTI mutants with efficacies similar to their antiviral activities against wild-type HIV-1. Conversely, the NRTI-resistant mutants cause a 3 to 4fold reduction in susceptibility to XZ462 and MK463. Compounds are tested in viral replication and cytotoxicity assays. For enzyme-inhibitor structural modelling, coordinates of the following retroviral RT-RT inhibitor structures are used: HIV RT-MK1 (PDB ID 3LP0) and HIV RT-MK2 (PDB ID 3LP1). The compounds target the catalytic magnesium ions in the HIV-1 RNase H; Human immunodeficiency virus type 1 group M subtype B [Boyer 2018]
- discovery and development of bona fide RNase H inhibitors, overview; Human immunodeficiency virus 1 [Beilhartz 2010]
- extracts of Uvaria angolensis from tropical zone of Cameroon (Mount Kalla in Yaounde City) are a promising source of inhibitors of HIV-1 reverse transcriptase-associated RNA-dependent DNA polymerase (RDDP) and HIV-1 RNase H functions. Usage of stem bark methanol extract that inhibits both HIV-1 RNase H function and RDDP activity with IC50 values of 0.001 mg/ml and 0.00062 mg/ml, respectively, and, after been fractionated with different solvents, its solid residue shows an IC50 of 0.00010 mg/ml and of 0.00023 mg/ml against RNase H and RDDP, respectively. Methanol and water extracts from leaves and twigs, are also effective but much less than stem bark extracts. Determination of cytotoxicity; Human immunodeficiency virus 1 [Ngoutane Mfopa 2018]
- inhibitor library screening, identification and synthesis of cycloheptathiophene-3-carboxamide derivatives as allosteric HIV-1 ribonuclease H inhibitors, binding mode of compounds 2-(3,4-dihydroxyphenyl)-3,5,6,7,8,9-hexahydro-4H-cyclohepta[4,5]thieno[2,3-d]pyrimidin-4-one, 2-(3,4-dimethoxybenzamido)-N-(pyridin-2-yl)-5,6,7,8-tetrahydro-4H-cyclohepta[b]thiophene-3-carboxamide, and 2-(3,4-dihydroxybenzamido)-N-(pyridin-2-yl)-5,6,7,8-tetrahydro-4H-cyclohepta[b]thiophene-3-carboxamide, overview; Human immunodeficiency virus type 1 group M subtype B [Corona 2016]
- inhibitory potency and binding of dumbbell oligonucleotides to MoMuL virus RNase H, overview. The best dumbbell oligonucleotide, inhibitor contained phosphorothioate residues in both the loops; Moloney murine leukemia virus [Kumar 2010]
- library screening of alpha-hydroxytropolones synthesized through a convenient oxidopyrylium cycloaddition/ring-opening sequence, synthetic alpha-hydroxytropolones act as inhibitors of HIV reverse transcriptase ribonuclease H activity, structure-function analysis, overview. Homology model of substrate- and inhibitor-bound HIV-1 RNase H, molecular docking. beta-Thujaplicinol and manicol share a rare alpha-hydroxytropolone moiety that crystal-structure analysis reveals to be a key for the potent inhibition of the enzyme. Unfortunately, both of these natural products display cytotoxicity in cell-based antiviral assays that precludes cellular antiviral activity. The slight steric change from a methyl to chloromethylene to methoxymethylene decreases the inhibitory potency by close to a full order of magnitude. Enzyme residue Tyr501, which is predicted computationally to be involved in interactions with the side chain, is blocked by the substrate. HIV-1 cytopathicity assays are performed, cytotoxicity of synthetic alpha-hydroxytropolones and beta-thujaplicinol against CEM-SS cells; Human immunodeficiency virus 1 [Murelli 2016]
- magnesium chelating 2-hydroxyisoquinoline-1,3(2H,4H)-diones, as inhibitors of HIV-1 integrase and/or the HIV-1 reverse transcriptase ribonuclease H domain, overview. 2-Hydroxyisoquinoline-1,3(2H,4H)-dione forms a 1:1 complex with Mg2+, but a 1:2 complex with Mn2+,; Moloney murine leukemia virus [Billamboz 2011b]
- major chemotypes reported as HIV RNase H active site inhibitors, overview. Design, synthesis, biochemical and antiviral evaluations of a 6-arylthio subtype of the 3-hydroxypyrimidine-2,4-dione (HPD) chemotype as inhibitors of the enzyme. The analogues inhibit RT RNase H in single-digit nanomolar range without inhibiting RT polymerase (pol) at concentrations up to 0.01 mM showing high inhibitory selectivity. Many of the analogues also inhibit integrase strand transfer (INST) activity in low to sub micromolar range. Most analogues inhibit HIV progression in low micromolar range without cytotoxicity. Molecular docking and modelling; Human immunodeficiency virus 1 [Wang 2018a]
- mechanisms of catalysis and drug inhibition of polymerase and RNase H functions of RT by nucleos(t)ide reverse transcriptase inhibitor and non-nucleoside reverse transcriptase inhibitor drugs, and molecular mechanisms of drug resistance, detailed overview; Human immunodeficiency virus 1 [Singh 2010]
- no inhibition by 5,7-dihydroxy-2-(1-hydroxy-1-methyl-2-piperidin-1-ylethyl)-9-methyl-1,2,3,4-tetrahydrobenzocyclohepten-6-one, 5,7-dihydroxy-2-(1-hydroxy-2-imadazol-1-yl-1-methyl ethyl)-9-methyl-1,2,3,4-tetrahydrobenzocyclohepten-6-one, 2-(2-diethylamino-1-hydroxy-1-methyl-ethyl)-5,7-dihydroxy-9-methyl-1,2,3,4-tetrahydrobenzocyclohepten-6-one, and 2-(1-benzylamino-ethyl)-5,7-dihydroxy-9-methyl-1,2,3,4-tetrahydrobenzocyclohepten-6-one; Human immunodeficiency virus 1 [Chung 2011]
- non-nucleoside RT inhibitors, NNRTIs, bind to an allosteric site that is 10 A from the polymerase active site and 60 A from the RNase H active site; Human immunodeficiency virus 1 [Biondi 2010]
- not inhibited by GSK5750; Human immunodeficiency virus 1 [Beilhartz 2014]
- pharmacophore-based design and sythesis of 3-hydroxypyrimidine-2,4-dione subtypes as inhibitors of HIV reverse transcriptase-associated RNase H, enzyme inhibition shows tolerance of a nonflexible linker, overview. 3-Hydroxypyrimidine-2,4-dione (HPD) subtypes with a nonflexible C-6 carbonyl linkage exhibit potent and selective biochemical inhibitory profiles with strong RNase H inhibition at low nM, weak to moderate integrase strand transfer (INST) inhibition at low micromolecular range, and no to marginal RT polymerase (pol) inhibition up to 0.010 mM. A few analogues also demonstrate significant antiviral activity without cytotoxicity. EC50 values of the compounds, overview; Human immunodeficiency virus 1 [Tang 2019]
- structures of naphthyridinone-containing inhibitors bound to the RNase H active site, overview. This class of compounds binds to the active site via two metal ions that are coordinated by catalytic site residues, D443, E478, D498, and D549. The directionality of the naphthyridinone pharmacophore is restricted by the ordering of D549 and H539 in the RNase H domain; Human immunodeficiency virus 1 [Su 2010]
- synthesis of 2-hydroxyisoquinoline-1,3(2H,4H)-dione derivatives as inhibitors of the RNase H activity of the reverse transcriptase of HIV-1, docking, study, overview. No inhibition by keto-5i and 5l; Human Immunodeficiency Virus [Billamboz 2011a]
- (2S)-5,7-dihydroxy-2-(2-hydroxy-1-(phenylsulfonyl)propan-2-yl)-9-methyl-3,4-dihydro-1H-benzo[7]annulen-6(2H)-one; Human immunodeficiency virus 1 [Chung 2011]
- (2Z)-4-[1-(4-fluorobenzyl)-4-oxo-7-(pyrrolidin-1-yl)-1,4-dihydroquinolin-3-yl]-2-hydroxy-4-oxobut-2-enoic acid; Human immunodeficiency virus 1 [Costi 2014]
- (4-N,N-dimethylaminobenzoyl)-2-hydroxy-1-naphthyl hydrazone (specific); Human immunodeficiency virus 1 [Beilhartz 2010]
- (5E)-6-[1-(2,4-dimethylbenzyl)-1H-pyrrol-2-yl]-2,4-dioxohex-5-enoic acid; Human immunodeficiency virus 1 [Corona 2014]
- (5E)-6-[1-(2-chlorobenzyl)-1H-pyrrol-2-yl]-2,4-dioxohex-5-enoic acid; Human immunodeficiency virus 1 [Corona 2014]
- (5E)-6-[1-(3-methoxybenzyl)-1H-pyrrol-2-yl]-2,4-dioxohex-5-enoic acid; Human immunodeficiency virus 1 [Corona 2014]
- (5E)-6-[1-(4-fluorobenzyl)-1H-pyrrol-2-yl]-2,4-dioxohex-5-enoic acid; Human immunodeficiency virus 1 [Corona 2014]
- (5E)-6-[1-(4-fluorobenzyl)-1H-pyrrol-3-yl]-2,4-dioxohex-5-enoic acid; Human immunodeficiency virus 1 [Corona 2014]
- (5E)-6-[1-(4-fluorobenzyl)-4-phenyl-1H-pyrrol-3-yl]-2,4-dioxohex-5-enoic acid; Human immunodeficiency virus 1 [Corona 2014]
- (6,6,12,12,18,18,18-heptaoxido-5,7,11,13,17-pentaoxa-6l5,12l5,18l5-triphosphaoctadec-1-yl)phosphonate; Moloney murine leukemia virus [Kumar 2010]
- 1,2-bis(2-oxopropoxy)anthracene-9,10-dione (9% inhibition); Human immunodeficiency virus 1 [Esposito 2011]
- 1,2-bis[(3-oxobutan-2-yl)oxy]anthracene-9,10-dione (20% inhibition); Human immunodeficiency virus 1 [Esposito 2011]
- 1,2-dihydroxyanthracene-9,10-dione (i.e. alizarine, 8% inhibition); Human immunodeficiency virus 1 [Esposito 2011]
- 1,3,4,5-tetrahydrogalloylapitol; Human immunodeficiency virus 1 [Chung 2011]
- 1,6,8-trihydroxy-3-methylanthraquinone (i.e. frangula-emodin); Human immunodeficiency virus 1 [Kharlamova 2009]
- 1,6-bis[(4-fluorophenyl)methyl]-3-hydroxy-5-(propan-2-yl)pyrimidine-2,4(1H,3H)-dione; Human immunodeficiency virus 1 [Wang 2018b]
- 1,6-dibenzyl-3-hydroxy-5-(propan-2-yl)pyrimidine-2,4(1H,3H)-dione; Human immunodeficiency virus 1 [Wang 2018b]
- 1-(2-hydroxyethoxymethyl)-6-(phenylthio)thymine; Human immunodeficiency virus 1 [Singh 2010]
- 1-(3-[[(4-benzyl-5-methyl-4H-1,2,4-triazol-3-yl)sulfanyl]methyl]-4-methoxyphenyl)ethanone; Human immunodeficiency virus 1 [Ilina 2012]
- 1-(ethoxymethyl)-3-hydroxy-6-((4'-(trifluoromethyl)-[1,1'-biphenyl]-4-yl)methyl)pyrimidine-2,4(1H,3H)-dione; Human immunodeficiency virus 1 [Wang 2018b]
- 1-(ethoxymethyl)-6-[(4-fluorophenyl)methyl]-3-hydroxy-5-(propan-2-yl)pyrimidine-2,4(1H,3H)-dione; Human immunodeficiency virus 1 [Wang 2018b]
- 1-[([1,1'-biphenyl]-4-yl)methyl]-5-hydroxy-4-oxo-1,4-dihydropyridine-3-carboxylic acid; Human immunodeficiency virus 1 [Tang 2019]
- 1-[[(4-fluorophenyl)methoxy]methyl]-6-[(4-fluorophenyl)methyl]-3-hydroxy-5-(propan-2-yl)pyrimidine-2,4(1H,3H)-dione; Human immunodeficiency virus 1 [Wang 2018b]
- 1-benzyl-6-[(4-fluorophenyl)methyl]-3-hydroxy-5-(propan-2-yl)pyrimidine-2,4(1H,3H)-dione; Human immunodeficiency virus 1 [Wang 2018b]
- 1-hydroxy-4-((4-(morpholinomethyl)phenyl)amino)pyrido[2,3-d]pyrimidin-2(1H)-one; Human immunodeficiency virus 1 [Velthuisen 2014]
- 1-hydroxy-4-((4-(pyridin-4-yl)phenyl)amino)pyrido[2,3-d]pyrimidin-2(1H)-one; Human immunodeficiency virus 1 [Velthuisen 2014]
- 1-hydroxy-4-([[3-(4-morpholinyl)phenyl]methyl]amino)pyrido[2,3-d]pyrimidin-2(1H)-one; Human immunodeficiency virus 1 [Velthuisen 2014]
- 1-hydroxy-4-([[3-(4-morpholinylmethyl)phenyl]methyl]amino)pyrido[2,3-d]pyrimidin-2(1H)-one; Human immunodeficiency virus 1 [Velthuisen 2014]
- 1-hydroxy-4-([[4-(4-morpholinyl)phenyl]methyl]amino)pyrido[2,3-d]pyrimidin-2(1H)-one; Human immunodeficiency virus 1 [Velthuisen 2014]
- 1-hydroxy-4-([[4-(4-pyridinyl)phenyl]methyl]amino)pyrido[2,3-d]pyrimidin-2(1H)-one; Human immunodeficiency virus 1 [Velthuisen 2014]
- 1-hydroxy-4-[4-(quinolin-3-yl)anilino]pyrido[2,3-d]pyrimidin-2(1H)-one; Human immunodeficiency virus 1 [Tang 2019, Tang 2016]
- 1-hydroxy-4-[[4-(4-morpholinyl)phenyl]amino]pyrido[2,3-d]pyrimidin-2(1H)-one; Human immunodeficiency virus 1 [Velthuisen 2014]
- 1-hydroxy-4-[[4-(quinolin-3-yl)phenyl]amino]pyrido[2,3-d]pyrimidin-2(1H)-one (GSK5724, exceptional RNase H inhibitory potency); Human immunodeficiency virus 1 [Ilina 2012]
- 1-hydroxypyrido[2,3-d]pyrimidin-2(1H)-one; Human immunodeficiency virus 1 [Velthuisen 2014]
- 10,12,15,16-tetrahydroxy-8-methoxy-11-methyl-2-phenyl-6,7-dihydrotetraceno[1,2-g]phthalazine-1,9,14(2H)-trione; Human immunodeficiency virus 1 [Costi 2014]
- 2',3'-dideoxy-3'-triaz-2-en-2-ium-3-id-1-yl-3,4-dihydrothymidine; Human immunodeficiency virus 1 [Singh 2010]
- 2'-deoxy-2'-fluoro-P-thioadenylyl-(3'->5')-guanosine (40% inhibition of RNase H at 0.05 microM); Human immunodeficiency virus 1 [Allen 1996]
- 2'-deoxy-2'-fluoro-P-thioadenylyl-(3'->5')-N-[2-(4-nitrophenyl)ethyl]guanosine (69% inhibition of RNase H at 0.05 microM); Human immunodeficiency virus 1 [Allen 1996]
- 2'-deoxy-2'-fluoro-P-thioadenylyl-(3'->5')-N-naphthalen-1-ylguanosine (11% inhibition of RNase H at 0.05 microM); Moloney murine leukemia virus [Allen 1996]
- 2'-deoxy-2'-fluoro-P-thioadenylyl-(3'->5')-N-naphthalen-1-ylguanosine (61% inhibition of RNase H at 0.05 microM); Human immunodeficiency virus 1 [Allen 1996]
- 2'-deoxy-P-thioguanylyl-(3'->5')-guanosine (65% inhibition of RNase H at 0.05 microM); Human immunodeficiency virus 1 [Allen 1996]
- 2,3,7-trihydroxy-6-(3-nitrobenzyl)cyclohepta-2,4,6-trien-1-one; Human immunodeficiency virus 1 [Costi 2014]
- 2,6-dimethoxy-N-(3-(pyridin-2-ylcarbamoyl)-5,6,7,8-tetrahydro-4H-cyclohepta[b]thiophen-2-yl)nicotinamide; Human immunodeficiency virus type 1 group M subtype B [Corona 2016]
- 2,7-dihydroxy-4-(propan-2-yl)cyclohepta-2,4,6-trien-1-one; Human immunodeficiency virus 1 [Beilhartz 2010]
- 2,7-dihydroxy-4-(propan-2-yl)cyclohepta-2,4,6-trien-1-one (inhibition of enzymatic activity, but no antiviral effect); Human immunodeficiency virus 1 [Kirschberg 2009]
- 2,7-dihydroxy-4-isopropyl-cyclohepta-2,4,6-triene (i.e. beta-thujaplicinol); Human immunodeficiency virus 1 [Chung 2011]
- 2,7-dihydroxy-4-methyl-5-(2-methylbutanoyl)cyclohepta-2,4,6-trien-1-one; Human immunodeficiency virus 1 [Murelli 2016]
- 2,7-dihydroxy-4-methyl-5-(4-nitrophenyl)cyclohepta-2,4,6-trien-1-one; Human immunodeficiency virus 1 [Murelli 2016]
- 2,7-dihydroxy-4-methyl-5-(naphthalen-1-yl)cyclohepta-2,4,6-trien-1-one; Human immunodeficiency virus 1 [Murelli 2016]
- 2,7-dihydroxy-4-methyl-5-(naphthalen-2-yl)cyclohepta-2,4,6-trien-1-one; Human immunodeficiency virus 1 [Murelli 2016]
- 2,7-dihydroxy-4-methyl-5-[4-(trifluoromethyl)phenyl]cyclohepta-2,4,6-trien-1-one; Human immunodeficiency virus 1 [Murelli 2016]
- 2,7-dihydroxy-4-methyl-5-phenylcyclohepta-2,4,6-trien-1-one; Human immunodeficiency virus 1 [Murelli 2016]
- 2-(1,2-dihydroxy-1-methyl-ethyl)-5,7-dihydroxy-9-methyl-1,2,3,4-tetrahydrobenzocyclohepten-6-one; Human immunodeficiency virus 1 [Chung 2011]
- 2-(1-benzylamino-ethyl)-5,7-dihydroxy-9-methyl-1,2,3,4-tetrahydrobenzocyclohepten-6-one; Human immunodeficiency virus 1 [Chung 2011]
- 2-(2,3-dihydro-1H-inden-1-ylamino)-2-oxoethyl 5-nitrofuran-2-carboxylate; Human immunodeficiency virus 1 [Yanagita 2011]
- 2-(2,3-dihydro-1H-inden-2-ylamino)-2-oxoethyl 5-nitrofuran-2-carboxylate; Human immunodeficiency virus 1 [Yanagita 2011]
- 2-(2,4-dichlorobenzamido)-N-(pyridin-2-yl)-5,6,7,8-tetrahydro-4H-cyclohepta[b]thiophene-3-carboxamide; Human immunodeficiency virus type 1 group M subtype B [Corona 2016]
- 2-(2-(2-fluorophenyl)acetamido)-N-(pyridin-2-yl)-5,6,7,8-tetrahydro-4H-cyclohepta[b]thiophene-3-carboxamide; Human immunodeficiency virus type 1 group M subtype B [Corona 2016]
- 2-(2-aminobenzamido)-N-(pyridin-2-yl)-5,6,7,8-tetrahydro-4H-cyclohepta[b]thiophene-3-carboxamide; Human immunodeficiency virus type 1 group M subtype B [Corona 2016]

Enzyme: EC 3.1.26.13: retroviral ribonuclease H.

References:
[Roth 1985] Roth, M.J.; Tanese, N.; Goff, S.P. Purification and characterization of murine retroviral reverse transcriptase expressed in Escherichia coli (1985), J. Biol. Chem., 260, 9326-9335.
[Rausch 2002] Rausch, J.W.; Lener, D.; Miller, J.T.; Julias, J.G.; Hughes, S.H.; Le Grice, S.F.J. Altering the RNase H primer grip of human immunodeficiency virus reverse transcriptase modifies cleavage specificity (2002), Biochemistry, 41, 4856-4865.
[Brehm 2008] Brehm, J.H.; Mellors, J.W.; Sluis-Cremer, N. Mechanism by which a glutamine to leucine substitution at residue 509 in the ribonuclease H domain of HIV-1 reverse transcriptase confers zidovudine resistance (2008), Biochemistry, 47, 14020-14027.
[Allen 1996] Allen, S.; Krawczyk, S.; McGee, L.; Bischofberger, N.; Mulato, A.; Cherrington, J. Inhibition of HIV-1 RNase H activity by nucleotide dimers and monomers (1996), Antiviral Chem. Chemother., 7, 37-45.
[Peliska 1994] Peliska, J.A.; Balasubramanian, S.; Giedroc, D.P.; Benkovic, S.J. Recombinant HIV-1 nucleocapsid protein accelerates HIV-1 reverse transcriptase catalyzed DNA strand transfer reactions and modulates RNase H activity (1994), Biochemistry, 33, 13817-13823.
[Cirino 1995] Cirino, N.M.; Cameron, C.E.; Smith, J.S.; Rausch, J.W.; Roth, M.J.; Benkovic, S.J.; Le Grice, S.F. Divalent cation modulation of the ribonuclease functions of human immunodeficiency virus reverse transcriptase (1995), Biochemistry, 34, 9936-9943.
[Starnes 1989] Starnes, M.; Cheng, Y. Human immunodeficiency virus reverse transcriptase-associated RNase H activity (1989), J. Biol. Chem., 264, 7073-7077.
[Goedken 1999] Goedken, E.R.; Marqusee, S. Metal binding and activation of the ribonuclease H domain from Moloney murine leukemia virus (1999), Protein Eng., 12, 975-980.
[Davies II 1991] Davies II, J.; Hostomska, Z.; Hostomsky, Z.; Jordan, S.; Matthews, D. Crystal structure of the ribonuclease H domain of HIV-1 reverse transcriptase (1991), Science, 252, 88-95.
[Mizuno 2010] Mizuno, M.; Yasukawa, K.; Inouye, K. Insight into the mechanism of the stabilization of Moloney murine leukaemia virus reverse transcriptase by eliminating RNase H activity (2010), Biosci. Biotechnol. Biochem., 74, 440-442.
[Kharlamova 2009] Kharlamova, T. Synthesis of phenacyl derivatives of frangula-emodin and their HIV-1 RNase H activity (2009), Chem. Nat. Compd., 45, 500-502.
[Kirschberg 2009] Kirschberg, T.A.; Balakrishnan, M.; Squires, N.H.; Barnes, T.; Brendza, K.M.; Chen, X.; Eisenberg, E.J.; Jin, W.; Kutty, N.; Leavitt, S.; Liclican, A.; Liu, Q.; Liu, X.; Mak, J.; Perry, J.K.; Wang, M.; Watkins, W.J.; Lansdon, E.B. RNase H active site inhibitors of human immunodeficiency virus type 1 reverse transcriptase: design, biochemical activity, and structural information (2009), J. Med. Chem., 52, 5781-5784.
[Talele 2009] Talele, T.; Upadhyay, A.; Pandey, V. Influence of the RNase H domain of retroviral reverse transcriptases on the metal specificity and substrate selection of their polymerase domains (2009), Virol. J., 6, 159-170.
[Farias 2011] Farias, R.V.; Vargas, D.A.; Castillo, A.E.; Valenzuela, B.; Cote, M.L.; Roth, M.J.; Leon, O. Expression of an Mg2+-dependent HIV-1 RNase H construct for drug screening (2011), Antimicrob. Agents Chemother., 55, 4735-4741.
[Yanagita 2011] Yanagita, H.; Urano, E.; Matsumoto, K.; Ichikawa, R.; Takaesu, Y.; Ogata, M.; Murakami, T.; Wu, H.; Chiba, J.; Komano, J.; Hoshino, T. Structural and biochemical study on the inhibitory activity of derivatives of 5-nitro-furan-2-carboxylic acid for RNase H function of HIV-1 reverse transcriptase (2011), Bioorg. Med. Chem., 19, 816-825.
[Kumar 2010] Kumar, A. Binding of dumbbell oligonucleotides to MoMuLV reverse transcriptase: inhibitory properties of RNase H activity (2010), E-J. Chem., 7, 701-708.
[Billamboz 2011a] Billamboz, M.; Bailly, F.; Lion, C.; Calmels, C.; Andreola, M.L.; Witvrouw, M.; Christ, F.; Debyser, Z.; De Luca, L.; Chimirri, A.; Cotelle, P. 2-hydroxyisoquinoline-1,3(2H,4H)-diones as inhibitors of HIV-1 integrase and reverse transcriptase RNase H domain: influence of the alkylation of position 4 (2011), Eur. J. Med. Chem., 46, 535-546.
[Esposito 2011] Esposito, F.; Kharlamova, T.; Distinto, S.; Zinzula, L.; Cheng, Y.C.; Dutschman, G.; Floris, G.; Markt, P.; Corona, A.; Tramontano, E. Alizarine derivatives as new dual inhibitors of the HIV-1 reverse transcriptase-associated DNA polymerase and RNase H activities effective also on the RNase H activity of non-nucleoside resistant reverse transcriptases (2011), FEBS J., 278, 1444-1457.
[Biondi 2010] Biondi, M.J.; Beilhartz, G.L.; McCormick, S.; Goette, M. N348I in HIV-1 reverse transcriptase can counteract the nevirapine-mediated bias toward RNase H cleavage during plus-strand initiation (2010), J. Biol. Chem., 285, 26966-26975.
[Billamboz 2011b] Billamboz, M.; Bailly, F.; Lion, C.; Touati, N.; Vezin, H.; Calmels, C.; Andreola, M.; Christ, F.; Debyser, Z.; Cotelle, P. Magnesium chelating 2-hydroxyisoquinoline-1,3(2H, 4H)-diones, as inhibitors of HIV-1 integrase and/or the HIV-1 reverse transcriptase ribonuclease H domain: Discovery of a novel selective inhibitor of the ribonuclease H function (2011), J. Med. Chem., 54, 1812-1824.
[Chung 2011] Chung, S.; Himmel, D.; Jiang, J.; Wojtak, K.; Bauman, J.; Rausch, J.; Wilson, J.; Beutler, J.; Thomas, C.; Arnold, E.; Le Grice, S. Synthesis, activity, and structural analysis of novel alpha-hydroxytropolone inhibitors of human immunodeficiency virus reverse transcriptase-associated ribonuclease H (2011), J. Med. Chem., 54, 4462-4473.
[Su 2010] Su, H.P.; Yan, Y.; Prasad, G.S.; Smith, R.F.; Daniels, C.L.; Abeywickrema, P.D.; Reid, J.C.; Loughran, H.M.; Kornienko, M.; Sharma, S.; Grobler, J.A.; Xu, B.; Sardana, V.; Allison, T.J.; Williams, P.D.; Darke, P.L.; Hazuda, D.J.; Munshi, S. Structural basis for the inhibition of RNase H activity of HIV-1 reverse transcriptase by RNase H active site-directed inhibitors (2010), J. Virol., 84, 7625-7633.
[Radzvilavicius 2012] Radzvilavicius, T.; Lagunavicius, A. Selective inactivation of M-MuLV RT RNase H activity by site-directed PEGylation: an improved ability to synthesize long cDNA molecules (2012), New Biotechnol., 29, 285-292.
[Lu 2010] Lu, M.; Ngo, W.; Mei, Y.; Munshi, V.; Burlein, C.; Loughran, M.; Williams, P.; Hazuda, D.; Miller, M.; Grobler, J.; Diamond, T.; Lai, M. Purification of untagged HIV-1 reverse transcriptase by affinity chromatography (2010), Protein Expr. Purif., 71, 231-239.
[Delviks-Frankenberry 2010] Delviks-Frankenberry, K.A.; Nikolenko, G.N.; Pathak, V.K. The connection between HIV drug resistance and RNase H (2010), Viruses, 2, 1476-1503.
[Singh 2010] Singh, K.; Marchand, B.; Kirby, K.; Michailidis, E.; Sarafianos, S. Structural aspects of drug resistance and inhibition of HIV-1 reverse transcriptase (2010), Viruses, 2, 606-638.
[Beilhartz 2010] Beilhartz, G.; Goette, M. HIV-1 ribonuclease H: structure, catalytic mechanism and inhibitors (2010), Viruses, 2, 900-926.
[Corona 2014] Corona, A.; Di Leva, F.S.; Thierry, S.; Pescatori, L.; Cuzzucoli Crucitti, G.; Subra, F.; Delelis, O.; Esposito, F.; Rigogliuso, G.; Costi, R.; Cosconati, S.; Novellino, E.; Di Santo, R.; Tramontano, E. Identification of highly conserved residues involved in inhibition of HIV-1 RNase H function by diketo acid derivatives (2014), Antimicrob. Agents Chemother., 58, 6101-6110.
[Muchiri 2013] Muchiri, J.M.; Li, D.; Dykes, C.; Bambara, R.A. Efavirenz stimulates HIV-1 reverse transcriptase RNase H activity by a mechanism involving increased substrate binding and secondary cleavage activity (2013), Biochemistry, 52, 4981-4990.
[Ilina 2012] Ilina, T.; Labarge, K.; Sarafianos, S.G.; Ishima, R.; Parniak, M.A. Inhibitors of HIV-1 reverse transcriptase-associated ribonuclease H activity (2012), Biology, 1, 521-541.
[Velthuisen 2014] Velthuisen, E.J.; Johns, B.A.; Gerondelis, P.; Chen, Y.; Li, M.; Mou, K.; Zhang, W.; Seal, J.W.; Hightower, K.E.; Miranda, S.R.; Brown, K.; Leesnitzer, L. Pyridopyrimidinone inhibitors of HIV-1 RNase H (2014), Eur. J. Med. Chem., 83, 609-616.
[Beilhartz 2014] Beilhartz, G.L.; Ngure, M.; Johns, B.A.; DeAnda, F.; Gerondelis, P.; Goette, M. Inhibition of the ribonuclease H activity of HIV-1 reverse transcriptase by GSK5750 correlates with slow enzyme-inhibitor dissociation (2014), J. Biol. Chem., 289, 16270-16277.
[Costi 2014] Costi, R.; Metifiot, M.; Chung, S.; Cuzzucoli Crucitti, G.; Maddali, K.; Pescatori, L.; Messore, A.; Madia, V.N.; Pupo, G.; Scipione, L.; Tortorella, S.; Di Leva, F.S.; Cosconati, S.; Marinelli, L.; Novellino, E.; Le Grice, S.F.; Corona, A.; Pommier, Y.; Marchand, C.; Di Santo, R. Basic quinolinonyl diketo acid derivatives as inhibitors of HIV integrase and their activity against RNase H function of reverse transcriptase (2014), J. Med. Chem., 57, 3223-3234.
[Himmel 2014] Himmel, D.M.; Myshakina, N.S.; Ilina, T.; Van Ry, A.; Ho, W.C.; Parniak, M.A.; Arnold, E. Structure of a dihydroxycoumarin active-site inhibitor in complex with the RNase H domain of HIV-1 reverse transcriptase and structure-activity analysis of inhibitor analogs (2014), J. Mol. Biol., 426, 2617-2631.
[Zheng 2012] Zheng, X.; Mueller, G.A.; DeRose, E.F.; London, R.E. Metal and ligand binding to the HIV-RNase H active site are remotely monitored by Ile556 (2012), Nucleic Acids Res., 40, 10543-10553.
[Corona 2016] Corona, A.; Desantis, J.; Massari, S.; Distinto, S.; Masaoka, T.; Sabatini, S.; Esposito, F.; Manfroni, G.; Maccioni, E.; Cecchetti, V.; Pannecouque, C.; Le Grice, S.; Tramontano, E.; Tabarrini, O. Studies on cycloheptathiophene-3-carboxamide derivatives as allosteric HIV-1 ribonuclease H inhibitors (2016), ChemMedChem, 11, 1709-1720 .
[Wang 2018a] Wang, L.; Tang, J.; Huber, A.D.; Casey, M.C.; Kirby, K.A.; Wilson, D.J.; Kankanala, J.; Xie, J.; Parniak, M.A.; Sarafianos, S.G.; Wang, Z. 6-Arylthio-3-hydroxypyrimidine-2,4-diones potently inhibited HIV reverse transcriptase-associated RNase H with antiviral activity (2018), Eur. J. Med. Chem., 156, 652-665 .
[Wang 2018b] Wang, L.; Tang, J.; Huber, A.D.; Casey, M.C.; Kirby, K.A.; Wilson, D.J.; Kankanala, J.; Parniak, M.A.; Sarafianos, S.G.; Wang, Z. 6-Biphenylmethyl-3-hydroxypyrimidine-2,4-diones potently and selectively inhibited HIV reverse transcriptase-associated RNase H (2018), Eur. J. Med. Chem., 156, 680-691 .
[Tang 2019] Tang, J.; Do, H.T.; Huber, A.D.; Casey, M.C.; Kirby, K.A.; Wilson, D.J.; Kankanala, J.; Parniak, M.A.; Sarafianos, S.G.; Wang, Z. Pharmacophore-based design of novel 3-hydroxypyrimidine-2,4-dione subtypes as inhibitors of HIV reverse transcriptase-associated RNase H tolerance of a nonflexible linker (2019), Eur. J. Med. Chem., 166, 390-399 .
[Li 2016] Li, A.; Li, J.; Johnson, K.A. HIV-1 reverse transcriptase polymerase and RNase H (ribonuclease H) active sites work simultaneously and independently (2016), J. Biol. Chem., 291, 26566-26585 .
[Tang 2016] Tang, J.; Liu, F.; Nagy, E.; Miller, L.; Kirby, K.A.; Wilson, D.J.; Wu, B.; Sarafianos, S.G.; Parniak, M.A.; Wang, Z. 3-Hydroxypyrimidine-2,4-diones as selective active site inhibitors of HIV reverse transcriptase-associated RNase H design, synthesis, and biochemical evaluations (2016), J. Med. Chem., 59, 2648-2659 .
[Oda 2019] Oda, M.; Xi, Z.; Inaba, S.; Slack, R.; Ishima, R. Binding thermodynamics of metal ions to HIV-1 ribonuclease H domain (2019), J. Therm. Anal. Calorim., 135, 2647-2653 .
[Boyer 2018] Boyer, P.L.; Smith, S.J.; Zhao, X.Z.; Das, K.; Gruber, K.; Arnold, E.; Burke, T.R.; Hughes, S.H. Developing and evaluating inhibitors against the RNase H active site of HIV-1 reverse transcriptase (2018), J. Virol., 92, e02203-17 .
[Murelli 2016] Murelli, R.P.; D'Erasmo, M.P.; Hirsch, D.R.; Meck, C.; Masaoka, T.; Wilson, J.A.; Zhang, B.; Pal, R.K.; Gallicchio, E.; Beutler, J.A.; Le Grice, S.F. Synthetic alpha-hydroxytropolones as inhibitors of HIV reverse transcriptase ribonuclease H activity (2016), MedChemComm, 7, 1783-1788 .
[Permanasari 2015] Permanasari, E.D.; Yasukawa, K.; Kanaya, S. Enzymatic activities of RNase H domains of HIV-1 reverse transcriptase with substrate binding domains of bacterial RNases H1 and H2 (2015), Mol. Biotechnol., 57, 526-538 .
[Ngoutane Mfopa 2018] Ngoutane Mfopa, A.; Corona, A.; Eloh, K.; Tramontano, E.; Frau, A.; Boyom, F.F.; Caboni, P.; Tocco, G. Uvaria angolensis as a promising source of inhibitors of HIV-1 RT-associated RNA-dependent DNA polymerase and RNase H functions (2018), Nat. Prod. Res., 32, 640-647 .
[Zheng 2016] Zheng, X.; Pedersen, L.C.; Gabel, S.A.; Mueller, G.A.; DeRose, E.F.; London, R.E. Unfolding the HIV-1 reverse transcriptase RNase H domain - how to lose a molecular tug-of-war (2016), Nucleic Acids Res., 44, 1776-1788 .
[Figiel 2017] Figiel, M.; Krepl, M.; Poznanski, J.; Golab, A.; Sponer, J.; Nowotny, M. Coordination between the polymerase and RNase H activity of HIV-1 reverse transcriptase (2017), Nucleic Acids Res., 45, 3341-3352 .
[Yang 2018] Yang, F.; Zheng, G.; Fu, T.; Li, X.; Tu, G.; Li, Y.H.; Yao, X.; Xue, W.; Zhu, F. Prediction of the binding mode and resistance profile for a dual-target pyrrolyl diketo acid scaffold against HIV-1 integrase and reverse-transcriptase-associated ribonuclease H (2018), Phys. Chem. Chem. Phys., 20, 23873-23884 .
[Herzig 2015] Herzig, E.; Hizi, A. The importance of glutamine 294 that affects the ribonuclease H activity of the reverse transcriptase of HIV-2 to viral replication (2015), Virology, 483, 13-20 .